Vsnl1 (MGI:MGI:1349453)
Organism: Mus musculus
Type: Gene Ontology causal activity model

Annotated activities:
- Vsnl1 acts causally upstream of or within positive regulation of exocytosis (occurs in type B pancreatic cell) [PMID 16731532]
- Vsnl1 acts causally upstream of or within positive regulation of insulin secretion involved in cellular response to glucose stimulus (occurs in islets of Langerhans) [PMID 16731532]
- Vsnl1 acts causally upstream of or within negative regulation of insulin secretion [PMID 16731532]
Other statements:
- Vsnl1 (located in cytosol) [PMID 16731532]
- Vsnl1 (located in membrane) [PMID 16731532]